A compound

[Reactions]
- D-Glucose + this compound <=> D-Glucono-1,5-lactone + Hydroquinone (R00305, EC 1.1.5.9)
- (S)-Malate + this compound <=> Oxaloacetate + Hydroquinone (R00361, EC 1.1.5.4)
- sn-Glycerol 3-phosphate + this compound <=> Glycerone phosphate + Hydroquinone (R00849, EC 1.1.5.3)
- L-Proline + this compound <=> (S)-1-Pyrroline-5-carboxylate + Hydroquinone (R01253, EC 1.5.5.2)
- D-Phenylalanine + H2O + this compound <=> Phenylpyruvate + Ammonia + Hydroquinone (R01374, EC 1.4.5.1)
- (S)-Dihydroorotate + this compound <=> Orotate + Hydroquinone (R01868, EC 1.3.5.2)
- this compound + Succinate <=> Hydroquinone + Fumarate (R02164, EC 1.3.5.1)
- 2 this compound + NADPH + H+ <=> 2 Semiquinone + NADP+ (R02364, EC 1.6.5.5)
- Cellobiose + this compound <=> Cellobiono-1,5-lactone + Hydroquinone (R02365, EC 1.1.99.18)
- Hydroxyproline + this compound <=> L-1-Pyrroline-3-hydroxy-5-carboxylate + Hydroquinone (R03295, EC 1.5.5.3)
- Cellobiose + this compound <=> G10590 + Hydroquinone (R06247, EC 1.1.99.18)
- Phenylacetyl-CoA + H2O + 2 this compound <=> Phenylglyoxylyl-CoA + 2 Hydroquinone (R07222, EC 1.17.5.1)
- NADH + H+ + this compound <=> NAD+ + Hydroquinone (R07358, EC 1.6.5.2, 1.6.5.9)
- NADPH + H+ + this compound <=> NADP+ + Hydroquinone (R07359, EC 1.6.5.10, 1.6.5.2)
- 1-(beta-D-Ribofuranosyl)-1,4-dihydronicotinamide + this compound <=> Nicotinamide-beta-riboside + Hydroquinone (R07361, EC 1.10.5.1)
- 9,9'-dicis-zeta-Carotene + 2 this compound <=> 7,9,7',9'-tetracis-Lycopene + 2 Hydroquinone (R07511, EC 1.3.5.6)
- Quinate + this compound <=> 3-Dehydroquinate + Hydroquinone (R09322, EC 1.1.5.8)
- Protoporphyrinogen IX + 3 this compound <=> Protoporphyrin + 3 Hydroquinone (R09489, EC 1.3.5.3)
- D-Amino acid + H2O + this compound <=> 2-Oxo acid + Ammonia + Hydroquinone (R09493, EC 1.4.5.1)
- Formate + this compound <=> CO2 + Hydroquinone (R09494, EC 1.17.5.3)
- Nitrate + Hydroquinone <=> Nitrite + this compound + H2O (R09497, EC 1.7.5.1)
- Methane + Hydroquinone + Oxygen <=> Methanol + this compound + H2O (R09518, EC 1.14.18.3)
- 9,9'-dicis-zeta-Carotene + this compound <=> 7,9,9'-tricis-Neurosporene + Hydroquinone (R09656, EC 1.3.5.6)
- 7,9,9'-tricis-Neurosporene + this compound <=> 7,9,7',9'-tetracis-Lycopene + Hydroquinone (R09658, EC 1.3.5.6)
- Cyclic alcohol + this compound <=> Cyclic ketone + Hydroquinone (R09742, EC 1.1.5.7)
- n Hydrogen sulfide + n Quinone <=> Polysulfide + n Hydroquinone (R10152, EC 1.8.5.4)
- Hydroquinone + Coenzyme F420 <=> this compound + Reduced coenzyme F420 (R10572, EC 1.1.98.4)
- (R)-2-Hydroxyacid + this compound <=> 2-Oxo acid + Hydroquinone (R10625, EC 1.1.5.10)
- Aldehyde + this compound + H2O <=> Carboxylate + Hydroquinone (R10911, EC 1.2.5.2)
- Aldehyde + this compound + H2O <=> Fatty acid + Hydroquinone (R10912, EC 1.2.5.2)
- CO + this compound + H2O <=> CO2 + Hydroquinone (R11168, EC 1.2.5.3)
- 1-Butanol + this compound <=> Butanal + Hydroquinone (R11344, EC 1.1.5.11)
- Sulfite + this compound + H2O <=> Sulfate + Hydroquinone (R11487, EC 1.8.5.6)
- Sulfite + Hydrogen sulfide + this compound <=> Thiosulfate + Hydroquinone (R11488, EC 1.8.5.5)
- (R)-Lactate + this compound <=> Pyruvate + Hydroquinone (R11591, EC 1.1.5.12)
- Hydrogen sulfide + Glutathione + this compound <=> S-Sulfanylglutathione + Hydroquinone (R11929, EC 1.8.5.8)
- (S)-2-Hydroxyglutarate + this compound <=> 2-Oxoglutarate + Hydroquinone (R12217, EC 1.1.5.13)
- 3 ATP + NADPH + 3 CO2 + HCO3- + NADH + 4 Reduced ferredoxin + Hydroquinone + 6 H+ <=> 3 ADP + NADP+ + Oxaloacetate + 3 Orthophosphate + NAD+ + 4 Oxidized ferredoxin + this compound + H2O (R13206)
- 3 ATP + NADPH + 4 CO2 + NADH + 4 Reduced ferredoxin + Hydroquinone + 6 H+ <=> 2 ADP + AMP + NADP+ + Oxaloacetate + 2 Orthophosphate + Diphosphate + NAD+ + 4 Oxidized ferredoxin + this compound (R13207)
- 5 ATP + 6 NADPH + 3 HCO3- + this compound + 6 H+ <=> 3 ADP + 2 AMP + 6 NADP+ + Pyruvate + 3 Orthophosphate + 2 Diphosphate + Hydroquinone + H2O (R13209)
- 3 ATP + 2 NADPH + 2 CO2 + CoA + 2 Reduced ferredoxin + Hydroquinone + H2O + 4 H+ <=> ADP + 2 AMP + 2 NADP+ + Acetyl-CoA + 3 Orthophosphate + Diphosphate + 2 Oxidized ferredoxin + this compound (R13210)
- Hydroquinone + 2 Ferricytochrome c <=> this compound + 2 Ferrocytochrome c + 2 H+ (R13224, EC 7.1.1.8)
- 2 Hydroquinone + Oxygen + 8 H+ <=> 2 this compound + 2 H2O + 8 H+ (R13247, EC 7.1.1.3)

[Modules]
- Succinate dehydrogenase, prokaryotes (M00149)
- Fumarate reductase, prokaryotes (M00150)
- Cytochrome bc1 complex respiratory unit (M00151)

This compound is Quinone.
KEGG compound C15602

[Comment]
- Generic compound in reaction hierarchy
- Including p-Benzoquinone, o-Benzoquinone and related compounds

[Cross-references]
- PubChem: 17396594
